Target: SALL2
Organism: Homo sapiens
Identifier: Q9Y467
Protein name: Sal-like protein 2

Regulation collected from pathway and interaction resources:
1. TFAP4 (Transcription factor AP-4) induces transcription of SALL2 [ExTRI, SIGNOR, TRRUST, DoRothEA confidence D; PMID 21228219, 24040083]
2. E2F4 (Transcription factor E2F4) regulates transcription of SALL2 [HTRIdb; PMID 17531812]
3. Binding partners, no direction known: CEP76 [HPRD, IntAct, SPIKE; PMID 16189514, 25416956, 17145710]; EWSR1 [HPRD, SPIKE; PMID 16189514, 16713569]; NGFR [DOMINO, Lit-BM-17, SPIKE; PMID 19131967]; ZMIZ2 [HPRD, SPIKE; PMID 16189514]

Intercellular roles and location: intracellular, transmembrane